# Trpm4
Organism: Mus musculus
Protein name: Transient receptor potential cation channel subfamily M member 4

Ligands in cell-cell communication lists:
ADP: listed by MEBOCOST; metabolite receptor; channel
Adenosine monophosphate: listed by MEBOCOST; metabolite receptor; channel
Adenosine triphosphate: listed by MEBOCOST; metabolite receptor; channel
Calcium: listed by MEBOCOST; metabolite receptor; channel